Pathways activating and inhibiting complement
Microglia, Alzheimer's Disease, and Complement. Helen Crehan, et al. Int J Alzheimers Dis. 2012;2012:983640. PMC3432348, Figure 1

Pathways activating and inhibiting complement. The three complement activation pathways converge at the formation of the enzyme C3 convertase (or C4b/C2a), activation of which leads to the formation of C3b, the ligand of complement receptor 1 (CR1, also known as CD35). Activation of the complement pathway can ultimately lead to the release of inflammatory mediators, opsonisation of pathogens, and the membrane attack complex (MAC). The C1 complex of the classical complement pathway is comprised of C1q, C1r, and C1s. The endogenous complement C1 inhibitor/C1-esterase inhibitor (C1-Inh), which regulates the activation of the C1 complex, is decreased in AD. C5b, C6, C7, C8, and C9 form the MAC complex in the alternative complement activation pathway. CD59, an endogenous regulator of the MAC complex, is decreased in AD whilst C9 may be increased. Levels of Factor H, a regulatory glycoprotein of the alternative complement cascade, may also be perturbed in AD.

Candidate Homo sapiens genes, from OCR of the figure and alias matching: C3, C2, C4B, C7, C6, C9, CR1, CD59
